Curated chemical-gene interactions, Comparative Toxicogenomics Database
Organism: Mus musculus

The compound results in decreased activity of protein:
- Ache (PMID 33176172)

Compound: methylparaoxon (MeSH C008480)
